Complex: Il-17ra-Il-17rd receptor-Il-17a complex
Organism: Mus musculus
Source: CORUM 5.0

Subunits:
Il17a
Il17ra
Il17rd